MNXR175579: mycocerosic acid synthase

Reaction: CO2 (MNXM13) + CPD-432 (MNXM507037) + 2 NADP(+) (MNXM5) + CoA (MNXM727276) = ACYL-COA (MNXM491059) + 2 NADPH (MNXM738702) + (R)-methylmalonyl-CoA (MNXM738783)
Not balanced or not checked.
EC numbers: 2.3.1.111 (mycocerosate synthase)

The same reaction in each source database:
- ModelSEED rxn20218 (mycocerosic acid synthase; MYCOCEROSATE-SYNTHASE-RXN.c; acyl-CoA:methylmalonyl-CoA C-acyltransferase (decarboxylating, oxoacyl- and enoyl-reducing); mycocerosate synthase): 2 NADPH + 2 H+ + L-methylmalonyl-CoA + ACYL-COA = 2 NADP + CoA + CO2 + CPD-432
